Kinetic measurements of one enzymatic reaction
Bos taurus: enzyme, RPE65 (Q28175). Source: A palmitoylation switch mechanism in the regulation of the visual cycle (PMID 15186777).
  - forward direction; tissue eye; concentration(all-trans-Retinol) 0 to 1e-05 M, Kd(all-trans-Retinol) 6.5e-08 M, concentration(RPE65) 3.7e-07 M

Reaction: Retinol + RPE65 <-> Enzyme-ligand complex (SABIO-RK)